RNF24 (Homo sapiens): relations recorded in Comparative Toxicogenomics Database
Gene-to-gene relations here were derived automatically, often by joining two papers through a shared chemical. They need not mean that one gene acts on the other.

RNF24 has its expression controlled by INS [PMID 28628672].
RNF24 is affected by 2-deoxy-D-glucose [PMID 33770205]; 2-methylcholine [PMID 21179406]; 3-isobutyl-1-methyl-7H-xanthine [PMID 28628672]; 4,4'-sulfonyldiphenol [PMID 31601247]; Arsenic Trioxide [PMID 15761015]; CGP 52608 [PMID 28238834]; N-Nitrosopyrrolidine [PMID 32234424]; all-trans-retinoic acid [PMID 33167477]; benzo[a]pyrene [PMID 32234424]; benzo[e]pyrene [PMID 30157460]; beta-naphthoflavone [PMID 32858204]; bisphenol A [PMID 29275510, 31601247, 34947998]; bisphenol F [PMID 28628672]; butyric acid [PMID 33770205]; cisplatin [PMID 27594783]; cyclosporin A [PMID 20106945]; dexamethasone [PMID 28628672]; diuron [PMID 35967413]; doxorubicin [PMID 29803840]; ethyl methanesulfonate [PMID 23649840]; formaldehyde [PMID 23649840, 27664576]; hydroxyurea [PMID 33770205]; indometacin [PMID 28628672]; methapyrilene [PMID 30157460]; methyl methanesulfonate [PMID 23649840].
RNF24 is affected by methylmercury chloride [PMID 28001369]; nickel sulfate [PMID 22714537]; ozone [PMID 35430440]; panobinostat [PMID 33770205]; paracetamol [PMID 29067470, 33387578]; quercetin [PMID 21632981]; sunitinib [PMID 31533062]; tunicamycin [PMID 22378314]; urethane [PMID 28818685]; valproic acid [PMID 24935251, 25979313, 27188386, 33770205].
RNF24 is in a complex with RORA.